Candidate Homo sapiens genes, from OCR of the figure and alias matching: PTEN, MCAM, AN, RAB25

Caption: Significant edges for the proteins in the PI3K-AKT kinase pathway for breast (a) and ovarian cancer cell lines (b) computed using a Bayesian FDR of 0.10. The red (green) lines between the proteins indicate a negative (positive) correlation between the proteins. The thickness of the edges corresponds to the strength of the associations, with stronger associations having greater thickness.
Paper: BAYESIAN SPARSE GRAPHICAL MODELS FOR CLASSIFICATION WITH APPLICATION TO PROTEIN EXPRESSION DATA. Veerabhadran Baladandayuthapani, et al. Ann Appl Stat. ;8(3):1443-1468. PMC4523298, F2
Pathway figure: Significant edges for the proteins in the PI3K-AKT kinase pathway for breast (a) and ovarian cancer cell lines (b) computed using a Bayesian FDR of 0.10
